Pathway figure: Status of different compartments in Alzheimer's disease
Paper: Sphingolipid Metabolic Pathway: An Overview of Major Roles Played in Human Diseases. Raghavendra Pralhada Rao, et al. J Lipids. 2013;2013:178910. PMC3747619, F5

Caption: Status of different compartments in Alzheimer's disease. In Alzheimer's disease condition, there is an upregulation of genes involved in the de novo ceramide synthesis (⚫) and downregulation of CERT (x). This contributes towards ER stress. CERK gene which generates C1P a progrowth molecule is downregulated (x). Down regulation of ceramidase might lead to accumulation of ceramide which is a proapoptotic molecule. Overall this scenario would result in ER stress and proapoptotic phenotype.
